Ocular immune landscape in the healthy human eye
The role of autophagy in ocular health: mechanisms, pathologies, and therapeutic strategies. Mingyu Huang, et al. Biol Direct. 2026;21(NA). PMC13285444, F4

Overview of the ocular immune landscape in the healthy human eye. (a) Cornea: Dendritic cells and T lymphocytes reside predominantly in the basal epithelial layer, while stromal immune cells consist mainly of macrophages. (b) Bulbar Conjunctiva: This mucosa-associated lymphoid tissue contains diverse immune cells, including intraepithelial myeloid cells and stromal T and B lymphocytes. (c) Choroid: As a highly vascularized loose connective tissue, it harbors resident dendritic cells, macrophages, and mast cells. (d) Retina: In this neural tissue, resident microglia are predominantly located in the synaptic layers and ganglion cell layer. Autophagy plays an essential role in the ocular immune system by maintaining physical barrier integrity, precisely regulating immune cell functions, and facilitating the clearance of harmful substances while suppressing inflammatory pathways. DC, Dendritic Cell; T cells, T Lymphocytes; Mast cell, mast Cell; Macrophage, macrophage; ILM, inner limiting membrane; NFL, nerve fiber layer; GCL, ganglion cell layer; IPL, inner plexiform layer; INL, inner nuclear layer; OPL, outer plexiform layer
